acyl-[acyl-carrier protein]---UDP-2-acetamido-3-amino-2,3-dideoxy-alpha-D-glucopyranose N-acyltransferase
EC 2.3.1.305
Class: Transferases > Acyltransferases > Transferring groups other than aminoacyl groups
Systematic name: (3R)-3-hydroxyacyl-[acyl-carrier-protein]:UDP-2-acetamido-3-amino-2,3-dideoxy-alpha-D-glucopyranose 3-N-[(3R)-hydroxyacyl]transferase
Also called: lpxA (gene name) (ambiguous)

## Reaction
a (3R)-3-hydroxyacyl-[acyl-carrier protein] + UDP-2-acetamido-3-amino-2,3-dideoxy-alpha-D-glucopyranose = an [acyl-carrier protein] + a UDP-2-acetamido-2,3-dideoxy-3-{[(3R)-3-hydroxyacyl]amino}-alpha-D-glucopyranose

## Reactions in KEGG
(3R)-3-Hydroxyacyl-[acyl-carrier protein] + UDP-2-acetamido-3-amino-2,3-dideoxy-alpha-D-glucopyranose <=> Acyl-carrier protein + UDP-2-acetamido-2,3-dideoxy-3-{[(3R)-3-hydroxyacyl]amino}-alpha-D-glucopyranose (R12931)

## Substrates
(3R)-3-hydroxyacyl-[acyl-carrier protein]; UDP-2-acetamido-3-amino-2,3-dideoxy-alpha-D-glucopyranose

## Products
[acyl-carrier protein]; UDP-2-acetamido-2,3-dideoxy-3-{[(3R)-3-hydroxyacyl]amino}-alpha-D-glucopyranose

## Comment
The enzyme is found in bacterial species whose lipid A contains 2,3-diamino-2,3-dideoxy-D-glucopyranose. Some enzymes, such as that from Leptospira interrogans, are highly specific for 2,3-diamino-2,3-dideoxy-D-glucopyranose, while others, such as the enzyme from Acidithiobacillus ferrooxidans, are also able to accept UDP-N-acetyl-alpha-D-glucosamine (cf. EC 2.3.1.129, acyl-[acyl-carrier-protein]---UDP-N-acetylglucosamine O-acyltransferase). The enzymes from different organisms also differ in their specificity for the acyl donor. The enzyme from Leptospira interrogans is highly specific for (3R)-3-hydroxydodecanoyl-[acp], while that from Mesorhizobium loti functions almost equally well with 10-, 12-, and 14-carbon 3-hydroxyacyl-[acp]s.

## History
EC 2.3.1.305 created 2021

## References
Sweet CR et al. Enzymatic synthesis of lipid A molecules with four amide-linked acyl chains. LpxA acyltransferases selective for an analog of UDP-N-acetylglucosamine in which an amine replaces the 3"-hydroxyl group. J Biol Chem 279:25411-9 (2004) PMID:15044493
Robins LI et al. Structural basis for the sugar nucleotide and acyl-chain selectivity of Leptospira interrogans LpxA. Biochemistry 48:6191-201 (2009) PMID:19456129
